Mitochondrial calcium ion transport

Organism: Homo sapiens
Source: Reactome R-HSA-8949215; GO: mitochondrial calcium ion transmembrane transport (GO:0006851)

Divalent calcium ions (Ca2+) are transported from the cytosol into the mitochondrial matrix and back out of the matrix into the cytosol (reviewed in Santo-Domingo et al. 2010, De Stefani et al. 2016). In the matrix, Ca2+ binds and allosterically regulates pyruvate dehydrogenase, isocitrate dehydrogenase, 2-oxoglutarate dehydrogenase, and possibly other enzymes (Rizzuto et al. 2012). Matrix calcium is also observed to regulate release of caspase cofactors and calcium flux through channels on neighboring membranes, The pathway into the mitochondrion involves VDAC1, VDAC2, and VDAC3 in the outer membrane and the mitochondrial calcium uniporter (MCU) complex in the inner membrane. VDACs in the open conformation are anion channels. However in the closed conformation they transport Ca2+ from the cytosol to the intermembrane space. When calcium concentrations in the cytosol and intermembrane space are high, the MCU complex opens and transports Ca2+ from the intermembrane space to the mitochondrial matrix using the driving force of the membrane potential (reviewed in Drago et al. 2011, Marchi et al. 2014, De Stefani et al. 2015).
Efflux of Ca2+ from the matrix to the intermembrane space is catalyzed by the Na+/Ca2+ antiporter SLC8B1 (NCLX) located in the inner membrane. LETM1 is also observed to export calcium from the matrix to the intermembrane space by acting as an H+/Ca2+ antiporter, although somewhat contradictory results have been found in knockdowns of LETM1. Calcium in the intermembrane space may be transported to the cytosol by the Na+/Ca2+ antiporter SLC8A3 (NCX3), however the mitochondrial localization of SLC8A3 is controversial and SLC8A3 has a limited distribution among tissues.
PMID: 25463276, 22850819, 21934651, 20079335, 27145841, 25896525, 24366263

Parent pathway: Transport of small molecules
Contains the pathways:
- Processing of SMDT1

Steps in order:

1. LETM1 exchanges protons (mitochondrial intermembrane space) for calcium (mitochondrial matrix)
Equation: 2 H+ [mitochondrial intermembrane space] + Ca2+ [mitochondrial matrix] => Ca2+ [mitochondrial intermembrane space] + 2 H+ [mitochondrial matrix]
Catalyst: LETM1 hexamer [mitochondrial inner membrane], calcium:proton antiporter activity
LETM1, which is located in the mitochondrial inner membrane (Tamai et al. 2008), exchanges two protons from the mitochondrial intermembrane space for a divalent calcium ion from the mitochondrial matrix (Tsai et al. 2014, Shao et al. 2016). LETM1 appears to participate in both calcium efflux and calcium influx (Doonan et al. 2014). Overexpression of LETM1, however, does not elevate calcium efflux from the mitochondrial matrix so the role of LETM1 in mitochondrial calcium flux is controversial (De Marchi et al. 2014). In human HeLa cells, knockdown of LETM1 causes an increase in mitochondrial calcium (Shao et al. 2016) however in mice, knockdown of Letm1 causes a reduction in mitochondrial calcium uptake and proton extrusion at low cytosolic calcium concentration (Jiang et al. 2013). LETM1 has also been proposed to act as a K+/H+ exchanger (Froschauer et al. 2005).
Where:
  LETM1 hexamer = complex of 6 LETM1
PMID: 25077561, 24898248, 24344246, 19797662, 15904662, 18628306, 27669901, 23716663
Followed by: step 5

2. VDAC1,2,3 translocate calcium from the cytosol to the mitochondrial intermembrane space
Equation: Ca2+ [cytosol] => Ca2+ [mitochondrial intermembrane space]
Catalyst: VDAC1,2,3 [mitochondrial outer membrane], calcium channel activity
VDAC1, VDAC2, and VDAC3 are voltage dependent anion channels that also preferentially transport divalent calcium ions (Ca2+) in their closed state (Rapizzi et al. 2002, De Stefani et al. 2012, Checchetto et al. 2014, and inferred from rat VDAC1). VDAC1, VDAC2, and VDAC3, located in the mitochondrial outer membrane, transport Ca2+ from the cytosol to the mitochondrial intermembrane space. Transfer of cytosolic calcium to the intermembrane space appears to occur preferentially at sites where the endoplasmic reticulum is in close proximity to the mitochondrial outer membrane. This apposition is due to the physical interaction of VDAC channels on the mitochondrial outer membrane with the ITPR1 (IP3R) channel on the endoplasmic reticulum via the chaperone HSPA9 (GRP75) (Szabadkai et al. 2006).
Where:
  VDAC1,2,3 = any of VDAC1, VDAC2, VDAC3
PMID: 25171321, 21720385, 17178908, 12438411
Followed by: step 3

3. MCU translocates calcium from the mitochondrial intermembrane space to the mitochondrial matrix
Equation: Ca2+ [mitochondrial intermembrane space] => Ca2+ [mitochondrial matrix]
Catalyst: MCU complex [mitochondrial inner membrane], calcium channel activity
The mitochondrial calcium uniporter (MCU) is a protein complex located in the mitochondrial inner membrane that transports divalent calcium ions (Ca2+) from the mitochondrial intermembrane space, across the mitochondrial inner membrane, and into the mitochondrial matrix (De Stefani et al. 2011, Baughman et al. 2011, Chaudhuri et al. 2013) where the Ca2+ allosterically regulates matrix enzymes such as pyruvate dehydrogenase, isocitrate dehydrogenase, and the 2-oxoglutarate dehydrogenase complex (Denton and McCormack 1980). The MCU subunit of the complex forms the actual pore in the inner membrane and is suggested to interact with VDAC1 (Liao et al. 2015). MCUB is a differentially expressed paralog of MCU that is likewise located in the inner membrane but acts as an inhibitor of calcium import (Raffaello et al. 2013). MICU1 and MICU2 (or MICU3 in neurons) regulate the pore so that it opens only when cellular calcium concentrations are high (Perocchi et al. 2010, Plovanich et al. 2013, Patron et al. 2014, Kamer and Mootha et al. 2014). The SMDT1 (EMRE) subunit forms part of the pore and binds MICU1 and MICU2 (Sancak et al. 2013, Tsai et al. 2016). MCUR1 appears to associate with MCU, but its function is uncertain (Paupe et al. 2015, Chaudhuri et al. 2016). Other calcium channels are also detected in the mitochondrial inner membrane (Bondarenko et al. 2014).
Where:
  MCU complex = complex of MICU1, MICU2,3, MCUB, MCU, SMDT1
  MICU2,3 = any of MICU2, MICU3
PMID: 21685886, 24503055, 23900286, 21685888, 25753332, 24231807, 7399049, 24162235, 25565209, 27099988, 23409044, 23755363, 26976564, 20693986, 24560927
Follows, from another pathway: PMPCA:PMPCB cleaves the transit peptide of proSMDT1 (proEMRE) (in Processing of SMDT1)

4. SLC8B1 (NCLX) exchanges sodium (mitochondrial intermembrane space) for calcium (mitochondrial matrix)
Equation: 3 Na+ [mitochondrial intermembrane space] + Ca2+ [mitochondrial matrix] => Ca2+ [mitochondrial intermembrane space] + 3 Na+ [mitochondrial matrix]
Catalyst: SLC8B1 [mitochondrial inner membrane], calcium:sodium antiporter activity
NCLX catalyzes the exchange of 3-4 sodium ions from the intermembrane space for 1 calcium ion from the mitochondrial matrix (Palty et al. 2010, De Marchi et al. 2014). As a result, NCLX causes an efflux of calcium from the mitochondrial matrix and thereby attenuates calcium regulation of enzymatic activity within the mitochondrial matrix.
PMID: 24898248, 20018762
Followed by: step 5

5. SLC8A3 (NCX3) exchanges sodium (cytosol) for calcium (mitochondrial intermembrane space)
Equation: Na+ [cytosol] + Ca2+ [mitochondrial intermembrane space] => Ca2+ [cytosol] + Na+ [mitochondrial intermembrane space]
Catalyst: SLC8A3:AKAP1 [mitochondrial outer membrane], calcium:sodium antiporter activity (active unit: SLC8A3)
As inferred from rat Slc8a3 and mouse Akap1 (Akap121), SLC8A3 in a complex with AKAP1 exchanges cytosolic sodium ions for divalent calcium from the mitochondrial intermembrane space resulting in an efflux of calcium from the mitochondrion. The mitochondrial localization of SLC8A3 is controversial, however, and SLC8A3 has a limited tissue distribution.
Where:
  SLC8A3:AKAP1 = complex of AKAP1, SLC8A3

Members (sub-pathways included) (23): AFG3L2, AKAP1, LETM1, MAIP1, MCU, MCUB, MICU1, MICU2, MICU3, PARL, PHB1, PHB2, PMPCA, PMPCB, SLC8A3, SLC8B1, SMDT1, SPG7, STOML2, VDAC1, VDAC2, VDAC3, YME1L1